Organism: Escherichia coli K-12 MG1655
Source: EcoCyc 27.1

Reactions in order:
1. D-ribulose 5-phosphate <=> D-xylulose 5-phosphate (EC 5.1.3.1)
   enzyme: ribulose-phosphate 3-epimerase, encoded by rpe (b3386); cofactors: Fe2+; Km D-ribulose 5-phosphate 1600 µM; evidence: experimental, PMID 9729441, 21402925. Note: Mn2+, Co2+ and Zn2+ can substitute for Fe2+ to varying degrees [PMID 21402925].
2. D-ribulose 5-phosphate <=> D-ribose 5-phosphate (EC 5.3.1.6)
   enzyme: ribose-5-phosphate isomerase, encoded by rpiB (b4090); inhibited by iodoacetate; Km D-ribose 5-phosphate 1100 µM; evidence: experimental, PMID 4909663, 1104357, 14499611, 18640127
   enzyme: ribose-5-phosphate isomerase A, encoded by rpiA (b2914); inhibited by aldehydo-D-arabinose 5-phosphate, AMP, β-D-glucose 6-phosphate; Km D-ribose 5-phosphate 3100 µM, D-ribose 5-phosphate 4400 µM; kcat D-ribose 5-phosphate 2100 /s; evidence: experimental, PMID 4909663, 1104357, 8366047, 12517338
3. D-ribose 5-phosphate + D-xylulose 5-phosphate <=> D-sedoheptulose 7-phosphate + D-glyceraldehyde 3-phosphate (EC 2.2.1.1)
   enzyme: transketolase, encoded by tktB (b2465); inhibited by superoxide (irreversible), bacimethrin; evidence: experimental, PMID 8396116
   enzyme: transketolase, encoded by tktA (b2935); cofactors: Mg2+, thiamine diphosphate, Mn2+; inhibited by aldehydo-D-arabinose 5-phosphate (competitive), 2'-methoxythiamine pyrophosphate, superoxide (irreversible), EDTA (noncompetitive), bacimethrin; Km D-xylulose 5-phosphate 340 µM, glycolaldehyde 14000 µM, D-ribose 5-phosphate 1400 µM, D-xylulose 5-phosphate 160 µM, D-glyceraldehyde 3-phosphate 2100 µM, D-sedoheptulose 7-phosphate 4000 µM; kcat D-xylulose 5-phosphate 51.3 /s; evidence: experimental, PMID 7607225, 32839604
   follows step 1
4. D-sedoheptulose 7-phosphate + D-glyceraldehyde 3-phosphate <=> β-D-fructofuranose 6-phosphate + D-erythrose 4-phosphate (EC 2.2.1.2)
   enzyme: transaldolase, encoded by talB (b0008); inhibited by phosphate (competitive), aldehydo-D-arabinose 5-phosphate (competitive), tris, L-glyceraldehyde (competitive); Km D-glyceraldehyde 3-phosphate 38 µM, D-sedoheptulose 7-phosphate 285 µM, D-erythrose 4-phosphate 90 µM, β-D-fructofuranose 6-phosphate 1200 µM; evidence: experimental, PMID 7592346, 9883893, 11298760. Note: The enzyme has very narrow substrate specificity [PMID 7592346].  Kinetic parameters of the wild type and various mutant enzymes have also been published in [PMID 9883893] and [PMID 11298760].  The enzyme is inhibited by sugars with the L-configuration at C2.
   enzyme: transaldolase, encoded by talA (b2464); evidence: computational
5. D-erythrose 4-phosphate + D-xylulose 5-phosphate <=> β-D-fructofuranose 6-phosphate + D-glyceraldehyde 3-phosphate (EC 2.2.1.1)
   enzyme: transketolase, encoded by tktB (b2465); evidence: experimental, PMID 8396116
   enzyme: transketolase, encoded by tktA (b2935); cofactors: Mg2+, thiamine diphosphate, Mn2+; inhibited by superoxide (irreversible); Km hydroxypyruvate 18000 µM, β-D-fructofuranose 6-phosphate 1100 µM, D-glyceraldehyde 3-phosphate 2100 µM, D-xylulose 5-phosphate 160 µM, D-erythrose 4-phosphate 90 µM; evidence: experimental, PMID 23001740, 7607225. Note: Superoxide inhibits transketolase by oxidizing the 1,2-dihydroxyethyl thiamine pyrophosphate intermediate [PMID 9933617].

Genes (7): rpe, rpiB, rpiA, tktB, tktA, talB, talA

This is the pathway pentose phosphate pathway (non-oxidative branch) I

Identifier: NONOXIPENT-PWY
Pathway class: Pentose Phosphate Pathways
Part of: pentose phosphate pathway
Linked pathways: β-D-fructofuranose 6-phosphate -> glycolysis I (from glucose 6-phosphate); D-ribulose 5-phosphate -> pentose phosphate pathway (oxidative branch) I
Evidence: experimental

Summary:
The pentose phosphate pathway is one of the three essential pathways of central metabolism. It supplies three of E. coli's 13 precursor metabolites (compounds needed for the biosyntheses): D-ribose-5-phosphate, sedoheptulose-7-phosphate, and erythrose-4-phosphate. Regardless of the carbon source upon which E. coli is growing, some carbon must flow through the pentose phosphate pathway to meet the cell's requirements for these metabolites. In addition this pathway is an important source of reducing equivalents in the form of NADPH, which is also needed for biosyntheses. The pathway begins with one intermediate of glycolysis, glucose-6-phosphate, and ends with the formation of two others, fructose-6-phosphate and D-glyceraldehyde-3-phosphate. 

For convenience, the pentose phosphate pathway is commonly divided into its preliminary oxidative portion in which glucose-6-phosphate is oxidized to ribulose-5-phosphate, and its subsequent non-oxidative portion, shown here, in which, through a series of transaldolase and transketolase reactions, ribulose-5-phosphate is converted into fructose-6-phosphate and glyceraldehyde-3-phosphate.
